5-methyluridine(54) in tRNA (cpd41829) in ModelSEED biochemistry

Formed in:
- NADH + H+ + 5-10-Methylenetetrahydrofolate + uridine(54) in tRNA <=> NAD + Tetrahydrofolate + 5-methyluridine(54) in tRNA (rxn49101)
- S-Adenosyl-L-methionine + uridine(54) in tRNA <=> S-Adenosyl-homocysteine + H+ + 5-methyluridine(54) in tRNA (rxn51587)
- NADPH + H+ + 5-10-Methylenetetrahydrofolate + uridine(54) in tRNA <=> NADP + Tetrahydrofolate + 5-methyluridine(54) in tRNA (rxn55246)
Consumed in:
- H2O + ATP + 5-methyluridine(54) in tRNA + [TtuB sulfur-carrier protein]-Gly-NH-CH2-C(O)SH <=> PPi + AMP + 2 H+ + [TtuB sulfur-carrier protein]-C-terminal Gly-Gly + 5-methyl-2-thiouridine(54) in tRNA (rxn53354)
- ATP + H2S + 5-methyluridine(54) in tRNA <=> PPi + AMP + 5-methyl-2-thiouridine(54) in tRNA (rxn53843)